xylacremolide D biosynthetic gene cluster (FunBGCs FBGC00174)

Organism: Xylariaceae sp. X187
Core enzymes: HR-PKS, NRPS

Genes, in cluster order
- xyaE (QWC64750.1; 366 aa, +): short-chain dehydrogenase/reductase XyaE
- xyaD (QWC64749.1; 474 aa, +): short-chain dehydrogenase/reductase XyaD
- xyaC (QWC64748.1; 544 aa, -): major facilitator superfamily transporter XyaC
- xyaB (QWC64747.1; 3145 aa, -): nonribosomal peptide synthetase XyaB
- xyaA (QWC64746.1; 2503 aa, +): polyketide synthase XyaA

References: PMID 34046176, doi:10.1039/d1ra00997d